MNXR119551: reaction in the MetaNetX namespace

Reaction: monacolin L carboxylate + H(+) = monacolin L + H2O
Mass and charge balanced.
Compounds:
- monacolin L carboxylate (MNXM145623; chebi:79044), C19H29O4, charge -1, SMILES C[C@H]1C=C2C=C[C@H](C)[C@H](CC[C@@H](O)C[C@@H](O)CC(=O)[O-])[C@H]2CC1
- H(+) (MNXM1; mnx:PROTON), H, charge 1, SMILES [H+]
- monacolin L (MNXM62339; chebi:50130), C19H28O3, charge 0, SMILES C[C@H]1C=C2C=C[C@H](C)[C@H](CC[C@@H]3C[C@@H](O)CC(=O)O3)[C@H]2CC1
- H2O (WATER; mnx:WATER), H2O, charge 0, SMILES [H]O[H]

The same reaction in each source database:
- MetaCyc RXN-15692: monacolin L acid + H+ => monacolin L lactone + H2O
- ModelSEED rxn47167: H+ + monacolin L acid = H2O + monacolin L lactone
